Arsenic (part 11 of 41)
Homo sapiens, Comparative Toxicogenomics Database, MeSH D001151

- [sodium arsenite results in increased abundance of Arsenic] which results in increased expression of DCTPP1 mRNA (PMID 39836092)
- [[sodium arsenite results in increased abundance of Arsenic] co-treated with [manganese chloride results in increased abundance of Manganese]] results in increased expression of DCUN1D3 mRNA (PMID 39836092)
- [sodium arsenite results in increased abundance of Arsenic] which results in increased expression of DCUN1D3 mRNA (PMID 39836092)
- [[sodium arsenite results in increased abundance of Arsenic] co-treated with [manganese chloride results in increased abundance of Manganese]] results in increased expression of DCUN1D5 mRNA (PMID 39836092)
- [sodium arsenite results in increased abundance of Arsenic] which results in increased expression of DCUN1D5 mRNA (PMID 39836092)
- [[sodium arsenite results in increased abundance of Arsenic] co-treated with [manganese chloride results in increased abundance of Manganese]] results in decreased expression of DCXR mRNA (PMID 39836092)
- [[sodium arsenite results in increased abundance of Arsenic] co-treated with [manganese chloride results in increased abundance of Manganese]] results in increased expression of DDA1 mRNA (PMID 39836092)
- [[sodium arsenite results in increased abundance of Arsenic] co-treated with [manganese chloride results in increased abundance of Manganese]] results in decreased expression of DDB2 mRNA (PMID 39836092)
- [sodium arsenite results in increased abundance of Arsenic] which results in decreased expression of DDB2 mRNA (PMID 39836092)
- [[sodium arsenite results in increased abundance of Arsenic] co-treated with [manganese chloride results in increased abundance of Manganese]] results in decreased expression of DDHD2 mRNA (PMID 39836092)
- [sodium arsenite results in increased abundance of Arsenic] which results in decreased expression of DDHD2 mRNA (PMID 39836092)
- [Palmitic Acid co-treated with Arsenic] results in increased expression of DDIT3 mRNA (PMID 33736254)
- UCA1 mRNA promotes the reaction [Arsenic results in increased expression of DDIT3 mRNA] (PMID 29248574)
- [Copper co-treated with [arsenic trichloride results in increased abundance of Arsenic]] results in increased expression of DDIT4 mRNA (PMID 35809665)
- [[sodium arsenite results in increased abundance of Arsenic] co-treated with [manganese chloride results in increased abundance of Manganese]] results in increased expression of DDX10 mRNA (PMID 39836092)
- [sodium arsenite results in increased abundance of Arsenic] which results in increased expression of DDX10 mRNA (PMID 39836092)
- DDX17 mRNA results in decreased susceptibility to Arsenic (PMID 17976673)
- [sodium arsenite results in increased abundance of Arsenic] which results in increased expression of DDX21 mRNA (PMID 39836092)
- [sodium arsenite results in increased abundance of Arsenic] which results in increased expression of DDX31 mRNA (PMID 39836092)
- [sodium arsenite results in increased abundance of Arsenic] which results in increased expression of DDX42 protein (PMID 35072517)
- [[sodium arsenite results in increased abundance of Arsenic] co-treated with [manganese chloride results in increased abundance of Manganese]] results in increased expression of DDX55 mRNA (PMID 39836092)
- [[sodium arsenite results in increased abundance of Arsenic] co-treated with [manganese chloride results in increased abundance of Manganese]] results in increased expression of DDX56 mRNA (PMID 39836092)
- [sodium arsenite results in increased abundance of Arsenic] which results in increased expression of DDX56 mRNA (PMID 39836092)
- [[sodium arsenite results in increased abundance of Arsenic] co-treated with [manganese chloride results in increased abundance of Manganese]] results in decreased expression of DECR2 mRNA (PMID 39836092)
- [sodium arsenate results in increased abundance of Arsenic] which results in decreased expression of DEFB1 mRNA (PMID 32525701)
- [sodium arsenate results in increased abundance of Arsenic] which results in decreased expression of DEGS1 mRNA (PMID 32525701)
- [sodium arsenite results in increased abundance of Arsenic] which results in decreased expression of DENND2A mRNA (PMID 39836092)
- [[sodium arsenite results in increased abundance of Arsenic] co-treated with [manganese chloride results in increased abundance of Manganese]] results in decreased expression of DENND3 mRNA (PMID 39836092)
- [sodium arsenite results in increased abundance of Arsenic] which results in decreased expression of DENND3 mRNA (PMID 39836092)
- [[sodium arsenite results in increased abundance of Arsenic] co-treated with [manganese chloride results in increased abundance of Manganese]] results in increased expression of DENND4A mRNA (PMID 39836092)
- [sodium arsenite results in increased abundance of Arsenic] which results in decreased expression of DENND4C mRNA (PMID 39836092)
- [[sodium arsenite results in increased abundance of Arsenic] co-treated with [manganese chloride results in increased abundance of Manganese]] results in decreased expression of DENND5A mRNA (PMID 39836092)
- [sodium arsenite results in increased abundance of Arsenic] which results in decreased expression of DENND5A mRNA (PMID 39836092)
- [[sodium arsenite results in increased abundance of Arsenic] co-treated with [manganese chloride results in increased abundance of Manganese]] results in decreased expression of DENND5B mRNA (PMID 39836092)
- [sodium arsenite results in increased abundance of Arsenic] which results in decreased expression of DENND5B mRNA (PMID 39836092)
- [[sodium arsenite results in increased abundance of Arsenic] co-treated with [manganese chloride results in increased abundance of Manganese]] results in decreased expression of DENND6A mRNA (PMID 39836092)
- [sodium arsenite results in increased abundance of Arsenic] which results in decreased expression of DENND6A mRNA (PMID 39836092)
- [sodium arsenate results in increased abundance of Arsenic] which results in increased expression of DEPDC1B mRNA (PMID 32525701)
- [[sodium arsenite results in increased abundance of Arsenic] co-treated with [manganese chloride results in increased abundance of Manganese]] results in decreased expression of DEPDC7 mRNA (PMID 39836092)
- [sodium arsenite results in increased abundance of Arsenic] which results in decreased expression of DEPDC7 mRNA (PMID 39836092)
- [sodium arsenate results in increased abundance of Arsenic] which results in decreased expression of DET1 mRNA (PMID 32525701)
- [Arsenic co-treated with Fluorides] results in decreased expression of DFFA mRNA (PMID 19962721)
- [sodium arsenite results in increased abundance of Arsenic] which results in increased expression of DFFA mRNA (PMID 39836092)
- [Arsenic co-treated with Fluorides] results in decreased expression of DFFB mRNA (PMID 19962721)
- [[sodium arsenite results in increased abundance of Arsenic] co-treated with [manganese chloride results in increased abundance of Manganese]] results in decreased expression of DGAT2 mRNA (PMID 39836092)
- [[sodium arsenite results in increased abundance of Arsenic] co-treated with [manganese chloride results in increased abundance of Manganese]] results in decreased expression of DGCR6 mRNA (PMID 39836092)
- [[sodium arsenite results in increased abundance of Arsenic] co-treated with [manganese chloride results in increased abundance of Manganese]] results in decreased expression of DGCR8 mRNA (PMID 39836092)
- [sodium arsenite results in increased abundance of Arsenic] which results in decreased expression of DGCR8 mRNA (PMID 39836092)
- [sodium arsenite results in increased abundance of Arsenic] which results in increased expression of DGKE mRNA (PMID 39836092)
- [sodium arsenite results in increased abundance of Arsenic] which results in decreased expression of DGKZ mRNA (PMID 39836092)
- [sodium arsenite results in increased abundance of Arsenic] which results in decreased expression of DHCR24 mRNA (PMID 39836092)
- [sodium arsenite results in increased abundance of Arsenic] which results in decreased expression of DHCR7 mRNA (PMID 39836092)
- DHFR gene SNP affects the susceptibility to Arsenic (PMID 25759212)
- [sodium arsenite results in increased abundance of Arsenic] which results in increased expression of DHFR2 mRNA (PMID 39836092)
- [[sodium arsenite results in increased abundance of Arsenic] co-treated with [manganese chloride results in increased abundance of Manganese]] results in increased expression of DHODH mRNA (PMID 39836092)
- [[sodium arsenite results in increased abundance of Arsenic] co-treated with [manganese chloride results in increased abundance of Manganese]] results in decreased expression of DHRS11 mRNA (PMID 39836092)
- [sodium arsenite results in increased abundance of Arsenic] which results in decreased expression of DHRS11 mRNA (PMID 39836092)
- [[sodium arsenite results in increased abundance of Arsenic] co-treated with [manganese chloride results in increased abundance of Manganese]] results in increased expression of DHRS2 mRNA (PMID 39836092)
- [sodium arsenite results in increased abundance of Arsenic] which results in increased expression of DHRS2 mRNA (PMID 39836092)
- [[sodium arsenite results in increased abundance of Arsenic] co-treated with [manganese chloride results in increased abundance of Manganese]] results in increased expression of DHRS7 mRNA (PMID 39836092)
- [sodium arsenite results in increased abundance of Arsenic] which results in increased expression of DHRS7 mRNA (PMID 39836092)
- [sodium arsenite results in increased abundance of Arsenic] which results in decreased expression of DHRS7B mRNA (PMID 39836092)
- [sodium arsenate results in increased abundance of Arsenic] which results in decreased expression of DHRS9 mRNA (PMID 32525701)
- [sodium arsenite results in increased abundance of Arsenic] which results in decreased expression of DHTKD1 mRNA (PMID 39836092)
- [sodium arsenate results in increased abundance of Arsenic] which results in decreased expression of DHX32 mRNA (PMID 32525701)
- [[sodium arsenite results in increased abundance of Arsenic] co-treated with [manganese chloride results in increased abundance of Manganese]] results in decreased expression of DHX35 mRNA (PMID 39836092)
- [sodium arsenite results in increased abundance of Arsenic] which results in decreased expression of DHX35 mRNA (PMID 39836092)
- [[sodium arsenite results in increased abundance of Arsenic] co-treated with [manganese chloride results in increased abundance of Manganese]] results in increased expression of DHX36 mRNA (PMID 39836092)
- [sodium arsenite results in increased abundance of Arsenic] which results in increased expression of DHX57 mRNA (PMID 39836092)
- [[sodium arsenite results in increased abundance of Arsenic] co-treated with [manganese chloride results in increased abundance of Manganese]] results in increased expression of DIABLO mRNA (PMID 39836092)
- [sodium arsenite results in increased abundance of Arsenic] which results in decreased expression of DIAPH1 mRNA (PMID 39836092)
- [[sodium arsenite results in increased abundance of Arsenic] co-treated with [manganese chloride results in increased abundance of Manganese]] results in increased expression of DIMT1 mRNA (PMID 39836092)
- [sodium arsenite results in increased abundance of Arsenic] which results in increased expression of DIMT1 mRNA (PMID 39836092)
- [sodium arsenate results in increased abundance of Arsenic] which results in decreased expression of DIO2 mRNA (PMID 32525701)
- [[sodium arsenite results in increased abundance of Arsenic] co-treated with [manganese chloride results in increased abundance of Manganese]] results in decreased expression of DIPK1A mRNA (PMID 39836092)
- [sodium arsenite results in increased abundance of Arsenic] which results in decreased expression of DIPK1A mRNA (PMID 39836092)
- [sodium arsenite results in increased abundance of Arsenic] which results in decreased expression of DKK1 mRNA (PMID 39836092)
- [[sodium arsenite results in increased abundance of Arsenic] co-treated with [manganese chloride results in increased abundance of Manganese]] results in decreased expression of DKK3 mRNA (PMID 39836092)
- [sodium arsenite results in increased abundance of Arsenic] which results in decreased expression of DKK3 mRNA (PMID 39836092)
- [sodium arsenite results in increased abundance of Arsenic] which results in decreased expression of DLC1 mRNA (PMID 39836092)
- [[sodium arsenite results in increased abundance of Arsenic] co-treated with [manganese chloride results in increased abundance of Manganese]] results in decreased expression of DLG3 mRNA (PMID 39836092)
- [sodium arsenite results in increased abundance of Arsenic] which results in decreased expression of DLG3 mRNA (PMID 39836092)
- [sodium arsenite results in increased abundance of Arsenic] which results in decreased expression of DLGAP4 mRNA (PMID 39836092)
- [sodium arsenate results in increased abundance of Arsenic] which results in increased expression of DLL1 mRNA (PMID 32525701)
- [sodium arsenite results in increased abundance of Arsenic] which results in decreased expression of DLST mRNA (PMID 39836092)
- [[sodium arsenite results in increased abundance of Arsenic] co-treated with [manganese chloride results in increased abundance of Manganese]] results in decreased expression of DLX2 mRNA (PMID 39836092)
- [sodium arsenate results in increased abundance of Arsenic] which results in decreased expression of DLX3 mRNA (PMID 32525701)
- [sodium arsenite results in increased abundance of Arsenic] which results in increased expression of DLX4 mRNA (PMID 39836092)
- [[sodium arsenite results in increased abundance of Arsenic] co-treated with [manganese chloride results in increased abundance of Manganese]] results in decreased expression of DMAC2L mRNA (PMID 39836092)
- [sodium arsenite results in increased abundance of Arsenic] which results in increased expression of DMD mRNA (PMID 39836092)
- [sodium arsenate results in increased abundance of Arsenic] which results in decreased expression of DMKN mRNA (PMID 32525701)
- [[sodium arsenite results in increased abundance of Arsenic] co-treated with [manganese chloride results in increased abundance of Manganese]] results in decreased expression of DMKN mRNA (PMID 39836092)
- [sodium arsenite results in increased abundance of Arsenic] which results in decreased expression of DMKN mRNA (PMID 39836092)
- [sodium arsenite results in increased abundance of Arsenic] which results in decreased expression of DMPK mRNA (PMID 39836092)
- [sodium arsenite results in increased abundance of Arsenic] which results in increased expression of DMTN mRNA (PMID 39836092)
- [sodium arsenate results in increased abundance of Arsenic] which results in increased expression of DMWD mRNA (PMID 32525701)
- [[sodium arsenite results in increased abundance of Arsenic] co-treated with [manganese chloride results in increased abundance of Manganese]] results in decreased expression of DMXL2 mRNA (PMID 39836092)
- [sodium arsenite results in increased abundance of Arsenic] which results in decreased expression of DMXL2 mRNA (PMID 39836092)
- [[sodium arsenite results in increased abundance of Arsenic] co-treated with [manganese chloride results in increased abundance of Manganese]] results in decreased expression of DNA2 mRNA (PMID 39836092)
- [sodium arsenite results in increased abundance of Arsenic] which results in decreased expression of DNA2 mRNA (PMID 39836092)
- [[sodium arsenite results in increased abundance of Arsenic] co-treated with [manganese chloride results in increased abundance of Manganese]] results in decreased expression of DNAAF10 mRNA (PMID 39836092)
- [[sodium arsenite results in increased abundance of Arsenic] co-treated with [manganese chloride results in increased abundance of Manganese]] results in increased expression of DNAJA1 mRNA (PMID 39836092)
- [sodium arsenite results in increased abundance of Arsenic] which results in increased expression of DNAJA1 mRNA (PMID 39836092)
- [[sodium arsenite results in increased abundance of Arsenic] co-treated with [manganese chloride results in increased abundance of Manganese]] results in increased expression of DNAJA2 mRNA (PMID 39836092)
- [sodium arsenite results in increased abundance of Arsenic] which results in increased expression of DNAJA2 mRNA (PMID 39836092)
- [Copper co-treated with [arsenic trichloride results in increased abundance of Arsenic]] results in increased expression of DNAJB1 mRNA (PMID 35809665)
- [[sodium arsenite results in increased abundance of Arsenic] co-treated with [manganese chloride results in increased abundance of Manganese]] results in increased expression of DNAJB1 mRNA (PMID 39836092)
- [[sodium arsenite results in increased abundance of Arsenic] co-treated with [manganese chloride results in increased abundance of Manganese]] results in increased expression of DNAJB11 mRNA (PMID 39836092)
- [sodium arsenite results in increased abundance of Arsenic] which results in increased expression of DNAJB11 mRNA (PMID 39836092)
- [[sodium arsenite results in increased abundance of Arsenic] co-treated with [manganese chloride results in increased abundance of Manganese]] results in increased expression of DNAJB14 mRNA (PMID 39836092)
- [[sodium arsenite results in increased abundance of Arsenic] co-treated with [manganese chloride results in increased abundance of Manganese]] results in decreased expression of DNAJB2 mRNA (PMID 39836092)
- [[sodium arsenite results in increased abundance of Arsenic] co-treated with [manganese chloride results in increased abundance of Manganese]] results in increased expression of DNAJB4 mRNA (PMID 39836092)
- [sodium arsenite results in increased abundance of Arsenic] which results in increased expression of DNAJB4 mRNA (PMID 39836092)
- [[sodium arsenite results in increased abundance of Arsenic] co-treated with [manganese chloride results in increased abundance of Manganese]] results in increased expression of DNAJB9 mRNA (PMID 39836092)
- [sodium arsenite results in increased abundance of Arsenic] which results in decreased expression of DNAJC13 mRNA (PMID 39836092)
- [sodium arsenite results in increased abundance of Arsenic] which results in increased expression of DNAJC18 mRNA (PMID 39836092)
- [sodium arsenate results in increased abundance of Arsenic] which results in decreased expression of DNAJC19 mRNA (PMID 32525701)
- [sodium arsenite results in increased abundance of Arsenic] which results in increased expression of DNAJC19 mRNA (PMID 39836092)
- [[sodium arsenite results in increased abundance of Arsenic] co-treated with [manganese chloride results in increased abundance of Manganese]] results in increased expression of DNAJC2 mRNA (PMID 39836092)
- [sodium arsenite results in increased abundance of Arsenic] which results in increased expression of DNAJC2 mRNA (PMID 39836092)
- [sodium arsenite results in increased abundance of Arsenic] which results in increased expression of DNAJC22 mRNA (PMID 39836092)
- [[sodium arsenite results in increased abundance of Arsenic] co-treated with [manganese chloride results in increased abundance of Manganese]] results in increased expression of DNAJC24 mRNA (PMID 39836092)
- [sodium arsenite results in increased abundance of Arsenic] which results in increased expression of DNAJC24 mRNA (PMID 39836092)
- [sodium arsenite results in increased abundance of Arsenic] which results in increased expression of DNAJC25 mRNA (PMID 39836092)
- [sodium arsenite results in increased abundance of Arsenic] which results in increased expression of DNAJC25-GNG10 mRNA (PMID 39836092)
- [sodium arsenite results in increased abundance of Arsenic] which results in increased expression of DNAJC3 mRNA (PMID 39836092)
- [[sodium arsenite results in increased abundance of Arsenic] co-treated with [manganese chloride results in increased abundance of Manganese]] results in decreased expression of DNAJC9 mRNA (PMID 39836092)
- [sodium arsenite results in increased abundance of Arsenic] which results in decreased expression of DNAJC9 mRNA (PMID 39836092)
- [sodium arsenate results in increased abundance of Arsenic] which results in decreased expression of DNASE1L2 mRNA (PMID 32525701)
- [[sodium arsenite results in increased abundance of Arsenic] co-treated with [manganese chloride results in increased abundance of Manganese]] results in increased expression of DNER mRNA (PMID 39836092)
- [sodium arsenite results in increased abundance of Arsenic] which results in increased expression of DNER mRNA (PMID 39836092)
- [[sodium arsenite results in increased abundance of Arsenic] co-treated with [manganese chloride results in increased abundance of Manganese]] results in decreased expression of DNM1 mRNA (PMID 39836092)
- [sodium arsenite results in increased abundance of Arsenic] which results in decreased expression of DNM1 mRNA (PMID 39836092)
- [[sodium arsenite results in increased abundance of Arsenic] co-treated with [manganese chloride results in increased abundance of Manganese]] results in increased expression of DNM1L mRNA (PMID 39836092)
- [sodium arsenite results in increased abundance of Arsenic] which results in increased expression of DNM1L mRNA (PMID 39836092)
- [[sodium arsenite results in increased abundance of Arsenic] co-treated with [manganese chloride results in increased abundance of Manganese]] results in increased expression of DNM2 mRNA (PMID 39836092)
- [sodium arsenite results in increased abundance of Arsenic] which results in decreased expression of DNMBP mRNA (PMID 39836092)
- DNMT1 gene SNP affects the susceptibility to Arsenic (PMID 27292127, 31864032)
- Folic Acid inhibits the reaction [Arsenic results in decreased expression of DNMT1 mRNA] (PMID 35490796)
- [sodium arsenite results in increased abundance of Arsenic] which results in decreased expression of DNMT1 mRNA (PMID 39836092)
- DNMT1A gene polymorphism affects the metabolism of Arsenic (PMID 21247820)
- DNMT3A gene SNP affects the susceptibility to Arsenic (PMID 27292127)
- DNMT3B gene polymorphism affects the metabolism of Arsenic (PMID 21247820)
- [[sodium arsenite results in increased abundance of Arsenic] co-treated with [manganese chloride results in increased abundance of Manganese]] results in decreased expression of DOCK11 mRNA (PMID 39836092)
- [sodium arsenite results in increased abundance of Arsenic] which results in decreased expression of DOCK11 mRNA (PMID 39836092)
- [sodium arsenite results in increased abundance of Arsenic] which results in decreased expression of DOCK5 mRNA (PMID 39836092)
- [[sodium arsenite results in increased abundance of Arsenic] co-treated with [manganese chloride results in increased abundance of Manganese]] results in decreased expression of DOK7 mRNA (PMID 39836092)
- [sodium arsenite results in increased abundance of Arsenic] which results in decreased expression of DOK7 mRNA (PMID 39836092)
- [[sodium arsenite results in increased abundance of Arsenic] co-treated with [manganese chloride results in increased abundance of Manganese]] results in increased expression of DOLPP1 mRNA (PMID 39836092)
- [sodium arsenite results in increased abundance of Arsenic] which results in decreased expression of DOP1B mRNA (PMID 39836092)
- [sodium arsenite results in increased abundance of Arsenic] which results in decreased expression of DPF1 mRNA (PMID 39836092)
- [[sodium arsenite results in increased abundance of Arsenic] co-treated with [manganese chloride results in increased abundance of Manganese]] results in increased expression of DPH2 mRNA (PMID 39836092)
- [[sodium arsenite results in increased abundance of Arsenic] co-treated with [manganese chloride results in increased abundance of Manganese]] results in increased expression of DPH5 mRNA (PMID 39836092)
- [[sodium arsenite results in increased abundance of Arsenic] co-treated with [manganese chloride results in increased abundance of Manganese]] results in increased expression of DPH7 mRNA (PMID 39836092)
- [sodium arsenite results in increased abundance of Arsenic] which results in increased expression of DPM1 mRNA (PMID 39836092)
- [sodium arsenate results in increased abundance of Arsenic] which results in increased expression of DPP7 mRNA (PMID 32525701)
- [[sodium arsenite results in increased abundance of Arsenic] co-treated with [manganese chloride results in increased abundance of Manganese]] results in decreased expression of DPY19L2 mRNA (PMID 39836092)
- [sodium arsenite results in increased abundance of Arsenic] which results in decreased expression of DPYD mRNA (PMID 39836092)
- [[sodium arsenite results in increased abundance of Arsenic] co-treated with [manganese chloride results in increased abundance of Manganese]] results in decreased expression of DPYSL2 mRNA (PMID 39836092)
- [sodium arsenite results in increased abundance of Arsenic] which results in decreased expression of DPYSL2 mRNA (PMID 39836092)
- [sodium arsenite results in increased abundance of Arsenic] which results in decreased expression of DPYSL3 mRNA (PMID 39836092)
- [sodium arsenate results in increased abundance of Arsenic] which results in increased expression of DPYSL4 mRNA (PMID 32525701)
- [[sodium arsenite results in increased abundance of Arsenic] co-treated with [manganese chloride results in increased abundance of Manganese]] results in decreased expression of DPYSL5 mRNA (PMID 39836092)
- [sodium arsenite results in increased abundance of Arsenic] which results in decreased expression of DPYSL5 mRNA (PMID 39836092)
- [[sodium arsenite results in increased abundance of Arsenic] co-treated with [manganese chloride results in increased abundance of Manganese]] results in increased expression of DRAP1 mRNA (PMID 39836092)
- [sodium arsenite results in increased abundance of Arsenic] which results in increased expression of DRAP1 mRNA (PMID 39836092)
- [sodium arsenite results in increased abundance of Arsenic] which results in decreased expression of DROSHA mRNA (PMID 39836092)
- [sodium arsenate results in increased abundance of Arsenic] which results in decreased expression of DSC1 mRNA (PMID 32525701)
- [Arsenic co-treated with Estradiol] results in increased expression of DSC2 mRNA (PMID 33047385)
- [sodium arsenate results in increased abundance of Arsenic] which results in decreased expression of DSC2 mRNA (PMID 32525701)
- [sodium arsenate results in increased abundance of Arsenic] which results in decreased expression of DSG1 mRNA (PMID 32525701)
- [[sodium arsenite results in increased abundance of Arsenic] co-treated with [manganese chloride results in increased abundance of Manganese]] results in decreased expression of DSN1 mRNA (PMID 39836092)
- [sodium arsenite results in increased abundance of Arsenic] which results in decreased expression of DSN1 mRNA (PMID 39836092)
- [sodium arsenite results in increased abundance of Arsenic] which results in decreased expression of DST mRNA (PMID 39836092)
- [[sodium arsenite results in increased abundance of Arsenic] co-treated with [manganese chloride results in increased abundance of Manganese]] results in increased expression of DTD2 mRNA (PMID 39836092)
- [[sodium arsenite results in increased abundance of Arsenic] co-treated with [manganese chloride results in increased abundance of Manganese]] results in decreased expression of DTNB mRNA (PMID 39836092)
- [sodium arsenite results in increased abundance of Arsenic] which results in decreased expression of DTNB mRNA (PMID 39836092)
- [sodium arsenite results in increased abundance of Arsenic] which results in decreased expression of DTX2 mRNA (PMID 39836092)
- DUOX1 protein affects the reaction [[sodium arsenite results in increased abundance of Arsenic] which results in decreased expression of GPX4 protein] (PMID 37879473)
- EPAS1 protein affects the reaction [[sodium arsenite results in increased abundance of Arsenic] which results in increased expression of DUOX1 mRNA] (PMID 37879473)
- EPAS1 protein affects the reaction [[sodium arsenite results in increased abundance of Arsenic] which results in increased expression of DUOX1 protein] (PMID 37879473)
- salvianolic acid A inhibits the reaction [[sodium arsenite results in increased abundance of Arsenic] which results in increased expression of DUOX1 mRNA] (PMID 37879473)
- [sodium arsenite results in increased abundance of Arsenic] which results in increased expression of DUOX1 mRNA (PMID 37879473)
- [sodium arsenite results in increased abundance of Arsenic] which results in increased expression of DUOX1 protein (PMID 37879473)
- [sodium arsenite results in increased abundance of Arsenic] which results in increased expression of DUS1L mRNA (PMID 39836092)
- [sodium arsenate results in increased abundance of Arsenic] which results in increased expression of DUSP10 mRNA (PMID 32525701)
- [[sodium arsenite results in increased abundance of Arsenic] co-treated with [manganese chloride results in increased abundance of Manganese]] results in decreased expression of DUSP10 mRNA (PMID 39836092)
- [sodium arsenite results in increased abundance of Arsenic] which results in decreased expression of DUSP10 mRNA (PMID 39836092)
- [[sodium arsenite results in increased abundance of Arsenic] co-treated with [manganese chloride results in increased abundance of Manganese]] results in decreased expression of DUSP16 mRNA (PMID 39836092)
- [sodium arsenite results in increased abundance of Arsenic] which results in decreased expression of DUSP16 mRNA (PMID 39836092)
- [sodium arsenite results in increased abundance of Arsenic] which results in decreased expression of DYNC1H1 mRNA (PMID 39836092)
- [[sodium arsenite results in increased abundance of Arsenic] co-treated with [manganese chloride results in increased abundance of Manganese]] results in increased expression of DYNC1LI1 mRNA (PMID 39836092)
